FAS: innate immunity interactions
Curated in InnateDB. Organism: Homo sapiens.

- BMX physically interacts with FAS (physical interaction). coimmunoprecipitation, umbilical vein endothelial cell line, PMID 15207703
- BRE physically interacts with FAS (physical interaction). anti tag coimmunoprecipitation, epithelial cell, cervical cancer cell line, PMID 15465831
- BTK physically interacts with FAS (physical interaction). coimmunoprecipitation, B cell, B-cell acute lymphoblastic leukemia cell, PMID 9880544
- CASP8 physically interacts with FAS (physical interaction). gst pull down, T cell, T-lymphocyte cell line, PMID 12721308; unspecified method, PMID 10196099; coimmunoprecipitation, kidney cell line, PMID 9208847; coimmunoprecipitation, monocyte, histiocytic lymphoma cell, PMID 17047155; coimmunoprecipitation, epithelial cell, prostate adenocarcinoma cell, PMID 17898872; coimmunoprecipitation, PMID 15665818
- CASP8 physically interacts with FAS (physical interaction; CASP8 dna). gst pull down, T cell, T-lymphocyte cell line, PMID 12721308; unspecified method, PMID 10196099; coimmunoprecipitation, kidney cell line, PMID 9208847; coimmunoprecipitation, monocyte, histiocytic lymphoma cell, PMID 17047155; coimmunoprecipitation, epithelial cell, prostate adenocarcinoma cell, PMID 17898872; coimmunoprecipitation, PMID 15665818
- Complex of 3 interactors (physical association). anti bait coimmunoprecipitation, epithelial cell, lung cancer cell line, PMID 22421964
- Complex of 3 interactors (physical association). anti tag coimmunoprecipitation, kidney cell line, PMID 9208847
- Complex of 5 interactors (physical association). anti bait coimmunoprecipitation, lymphocyte, PMID 15993755
- EGR1 interacts with FAS (physical association; FAS dna). chromatin immunoprecipitation array, monocyte, peripheral blood, PMID 19374776
- FADD physically interacts with FAS (physical interaction). anti tag coimmunoprecipitation, PMID 16498403; unspecified method, PMID 10196099; two hybrid, PMID 7538907; coimmunoprecipitation, B cell, B-cell acute lymphoblastic leukemia cell, PMID 9880544; gst pull down, T cell, T-lymphocyte cell line, PMID 12721308; anti tag coimmunoprecipitation, T cell, T-lymphocyte cell line, PMID 16762833; anti tag coimmunoprecipitation, kidney cell line, PMID 16410793; two hybrid, PMID 11464215; pull down, PMID 8967952; pull down, PMID 7538907; two hybrid, PMID 12107169; fluorescent resonance energy transfer, PMID 20935634; mass spectrometry studies of complexes, PMID 20935634; anti bait coimmunoprecipitation, PMID 21713032; coimmunoprecipitation, PMID 15383280; coimmunoprecipitation, PMID 15665818; molecular sieving, PMID 19118384
- FAS interacts with PTPN13 (physical association; PTPN13 dna). anti bait coimmunoprecipitation, monocyte, histiocytic lymphoma cell, PMID 18195016; anti tag coimmunoprecipitation, PMID 12724420
- FAS interacts with Ptpn6 (physical association). coimmunoprecipitation, lymphocyte, bone marrow cell line, PMID 11786908
- FAS physically interacts with RAP1A (physical interaction). antibody array, umbilical vein endothelial cell line, PMID 15207703
- HSF1 interacts with FAS (transcriptional regulation; FAS dna). electrophoretic mobility supershift assay, epithelial cell of lung, lung adenocarcinoma cell line, PMID 20396959; chromatin immunoprecipitation assay, epithelial cell of lung, lung adenocarcinoma cell line, PMID 20396959
- LGALS1 interacts with FAS (physical association). pull down, T cell, T-lymphocyte cell line, PMID 18288482
- LGALS3 interacts with FAS (physical association). anti bait coimmunoprecipitation, B-lymphoblastoid cell line, PMID 15150087
- TP53 interacts with FAS (physical association; FAS dna). unspecified method, PMID 9841917; chromatin immunoprecipitation assay, epithelial cell, glioblastoma cell line, PMID 18443131